MAPK11 (mitogen-activated protein kinase 11)
Signalling relations curated in SPIKE. Organism: Homo sapiens.

- Member of: p38 (family)
- Upstream: MIR122 inhibits (-) MAPK11. Luciferase activity assay [Tsai 2009, PMID 19296470]
- Upstream: MAP2K6 activates (+) MAPK11 by phosphorylation [Han 1996, PMID 8621675]
- Upstream: MAPK11 activates (+) MAPK11 by phosphorylation [Salvador 2005, PMID 15735648]
- Downstream: MAPK11 activates (+) ATF2 by phosphorylation [Fukunaga 1997, PMID 9155018] [Stein 1997, PMID 9235954]
- Downstream: MAPK11 activates (+) MAPK11 by phosphorylation [Salvador 2005, PMID 15735648]
- Interacts with: KRT1 (Y2H) [PMID 17145710]; ATF2 (Y2H) [PMID 9235954, 14734562, 17145710, 17254968, 17380123]; SP1 (Y2H) [PMID 17145710]; TP53 (Y2H) [PMID 17145710]; MYB (Y2H) [PMID 17145710]; HDAC3 (IP) [PMID 16189514]